Pathway figure: A hypothetical model for the SPL5 signaling pathway in rice
Paper: Transcriptome profiling of the spl5 mutant reveals that SPL5 has a negative role in the biosynthesis of serotonin for rice disease resistance. Bin Jin, et al. Rice (N Y). 2015;8:18. PMC4449350, F4

Caption: A hypothetical model for the SPL5 signaling pathway in rice. The SPL5 may act as a negative regulatory factor activating the serotonin metabolic pathway, which is mediated by OsWRKY14. The accumulation of serotonin may lead to pathogen resistance in rice.
